Type: synthetic organic

Targets:
receptor interacting serine/threonine kinase 1 [RIPK1] (inhibitor, inhibition; pKi 7.2; human; PMID 41165210)
receptor interacting serine/threonine kinase 1 [RIPK1] (inhibitor, inhibition; pKi 6.7; human)

Ligand: flizasertib